# epoxide hydrolase
KEGG reaction R02822

## Equation
Epoxide + H2O <=> Glycol

## Compounds
H2O (C00001, H2O)
Epoxide (C00722, C2H2OR2)
Glycol (C15588, C2H6O2)

## Enzymes
4.2.1.65 3-cyanoalanine hydratase (EC 3.3.2.10)

## Comment
Enzyme

## Cross-references
RHEA: 19040
